Complex: Histone H3.1 complex
Species: Homo sapiens
Database: CORUM
Description: The H3.1 and H3.3 complexes contain distinct histone chaperones, CAF-1 and HIRA, that were shown to be necessary to mediate DNA-synthesis-dependent and -independent nucleosome assembly, respectively.
Functions: nucleus; protein-containing complex assembly
Purification: coimmunoprecipitation
Reference: PMID 14718166

Subunits (10):
- RBBP4 (RB binding protein 4, chromatin remodeling factor): Histone-binding protein RBBP4
- HAT1 (histone acetyltransferase 1): Histone acetyltransferase type B catalytic subunit
- CHAF1A (chromatin assembly factor 1 subunit A): Chromatin assembly factor 1 subunit A
- H3C1 (H3 clustered histone 1): Histone H3.1
- IPO4 (importin 4): Importin-4
- ASF1B (anti-silencing function 1B histone chaperone): Histone chaperone ASF1B
- NASP (nuclear autoantigenic sperm protein): Nuclear autoantigenic sperm protein
- ASF1A (anti-silencing function 1A histone chaperone): Histone chaperone ASF1A
- CHAF1B (chromatin assembly factor 1 subunit B): Chromatin assembly factor 1 subunit B
- H4C1 (H4 clustered histone 1): Histone H4
